Protein complexes predicted from mass spectrometry experiments, hu.MAP 3.0, confidence level 2 of 6 (1 is the highest)
Organism: Homo sapiens

Complex 05668.1: COQ9, OAT, THEM4, THEM5
Complex 05669.1: MSH6, SFXN4, CCDC47, PELO, FBXL12
Complex 05670.1: VSTM1, DLK2, ZDHHC18
Complex 05671.1: ELP1, UNG, CAMK2B, CAMK2D
Complex 05672.1: LRPAP1, VLDLR, LRP2, LRP1, LRP8, LRP1B
Complex 05673.1: DPM1, BSG, PRKDC, NUP188, MICOS13, CAND1, NUP93, GCN1, NUP205, FARSA, TELO2
Complex 05674.1: FLNB, PALM, FLOT1, ANXA2, CD59, GNA11, RAP1B, GNAI1, GNAS, AHNAK, CCNY, GNG12
Complex 05675.1: CST2, VAX2
Complex 05676.1: FGFBP1, BBX, UTP18
Complex 05677.1: PMEL, IER3IP1
Complex 05678.1: CYB5R2, FCHSD1, RHCG, RNF115
Complex 05679.1: TNFAIP6, ETNPPL, FAM204A, TXNDC16
Complex 05680.1: TIMP3, SORL1
Complex 05681.1: CHST4, FAM3C, CHST5, CHST6
Complex 05682.1: TIGIT, RASL11A
Complex 05683.1: TRAK2, RHOT1, TRAK1
Complex 05684.1: DDAH2, HYI
Complex 05685.1: PROM1, SIGLECL1, MDFIC, ENPP5
Complex 05686.1: CASP2, SWSAP1
Complex 05687.1: FYN, YES1, LYN, S100A10, DSG2, GPRC5A, CSNK1G3
Complex 05688.1: NRP1, AUNIP, BCS1L
Complex 05689.1: SERPINB9, ST3GAL3
Complex 05690.1: ZNF687, ZNF592, TSPYL2, ZMYND8
Complex 05691.1: PER3, CRY1, CRY2, FBXL3
Complex 05692.1: PTRHD1, ANLN
Complex 05693.1: ZNF724, ZNF267, ZNF460, ZNF787, ZNF480, ZNF714
Complex 05694.1: BCL10, BIRC3, MIS18BP1
Complex 05695.1: GPM6B, TRIM59, ADGRG5, XKR8
Complex 05696.1: ZC3H11A, THOC2, SPEN
Complex 05697.1: DCT, GLB1L2, ITPRIP
Complex 05698.1: LRRC55, C1orf159
Complex 05699.1: ZNF217, GSE1, ZNF516, RREB1, PWWP2A, PHF12, ZSCAN5A, RCOR1
Complex 05700.1: BCL10, MALT1
Complex 05701.1: CLEC4C, REV1
Complex 05702.1: HARS1, NR2C2AP, SGCZ
Complex 05703.1: ZNF365, KIAA1549
Complex 05704.1: CYP1A1, HSD17B4, TRPC5
Complex 05705.1: PABPC1L, RBM45, MKRN2, PAIP1
Complex 05706.1: SCAMP1, NT5E, SLC16A2, ADIPOR1, FLVCR1
Complex 05707.1: VAC14, MAVS, FIG4, OSBPL1A
